Pathway: coenzyme A biosynthesis
Organism: Pseudomonas putida (strain W619)

Class: Cofactor biosynthesis

Sub-pathway: CoA from (R)-pantothenate
Step 1 of 5: Type III pantothenate kinase, gene coaX (PputW619_4765), UniProt B1JE18, EC 2.7.1.33
  (R)-pantothenate + ATP = (R)-4'-phosphopantothenate + ADP + H(+) [RHEA:16373]
  Cofactors: NH4(+), K(+)
  Location: Cytoplasm
  Evidence for the pathway: by sequence model
Step 4 of 5: Phosphopantetheine adenylyltransferase, gene coaD (PputW619_0342), UniProt B1J2E9, EC 2.7.7.3
  (R)-4'-phosphopantetheine + ATP + H(+) = 3'-dephospho-CoA + diphosphate [RHEA:19801]
  Cofactors: Mg(2+)
  Location: Cytoplasm
  Evidence for the pathway: by sequence model
